AFDN: pathway-derived functional interactions
Reactome functional interaction network. Organism: Homo sapiens.

- AFDN acts on [activation, same reaction] CDH1, CTNNA1, CTNNB1, CTNND1, PDGFB, PDGFRB.
- AFDN acts on [activation] CLDN1, EXOC3, EXOC4, F11R, PIK3CA, PIK3R1, PTK2, PTPRM.
- AFDN acts on and is acted on by [activation] SRC.
- AFDN is acted on by [activation] BLK, FGR, FYN, HCK, LCK, LYN, YES1.
- AFDN is acted on by [expression control] CTCF, RAD21.
- AFDN is functionally linked, without direction, to [same complex, shared input] NECTIN1, NECTIN2, NECTIN3, NECTIN4, PTPN11, PVR, RAP1A, RAP1B.
- AFDN is functionally linked, without direction, to [same complex] SIPA1.
- AFDN is functionally linked, without direction, to [same reaction] ITGAV, ITGB3, TLN1.